# Nuclear bodies;Nuclear membrane
Organism: Homo sapiens
Source: HPA subcellular, additional location

Members (2):
1. HAND1, TNKS